Pathway figure: A schematic representation of the metabolic pathways for nitric oxide (NO) generation in the human body (adapted from Jones [], with permission)
Paper: “Beet-ing” the Mountain: A Review of the Physiological and Performance Effects of Dietary Nitrate Supplementation at Simulated and Terrestrial Altitude. Oliver Michael Shannon, et al. Sports Med. 2017;47(11):2155-2169. PMC5633647, Fig. 1

Caption: A schematic representation of the metabolic pathways for nitric oxide (NO) generation in the human body (adapted from Jones [], with permission). The ‘traditional’ pathway for NO generation involves oxidation of the semi-essential amino acid l-arginine, in a reaction which requires the availability of O2 and is catalysed via the NO synthase (NOS) enzymes. This O2-dependent reaction is suppressed in hypoxia. Alternatively, NO can be generated via the nitrate (NO3−)–nitrite (NO2−)–NO pathway. Here, NO3− from dietary sources or produced as an oxidation product of the l-arginine pathway is reduced into NO2− via oral bacteria (a rapid pathway) or via the enzyme xanthine oxidoreductase (XOR) (a slower pathway). NO2− can subsequently be reduced into NO via multiple catalysts, particularly under conditions of low O2 availability. This second pathway may serve to maintain or enhance NO signalling under conditions of hypoxia, such as that experienced at an altitude
